MNXR165477: anthocyanidin reductase [(2R,3R)-flavan-3-ol-forming]

Reaction: 2 NADH + 2 H(+) + an anthocyanidin with a 3-hydroxy group = a (2R,3R)-flavan-3-ol + 2 NAD(+)
Mass and charge balanced.
EC numbers: 1.3.1.77 (anthocyanidin reductase [(2R,3R)-flavan-3-ol-forming])

The same reaction in each source database:
- Rhea 11640: a (2R,3R)-flavan-3-ol + 2 NAD(+) = an anthocyanidin with a 3-hydroxy group + 2 NADH + 2 H(+)
